Reaction catalysed:
- CDP-ethanolamine + L-serine = L-serine-phosphoethanolamine + CMP + H(+)
Rhea reactions: CDP-ethanolamine + L-serine = L-serine-phosphoethanolamine + CMP + H(+) (RHEA:22656)

This is EC 2.7.8.4, serine-phosphoethanolamine synthase.
Class: Transferases (EC 2.-.-.-) > Transferring phosphorus-containing groups (EC 2.7.-.-) > Transferases for other substituted phosphate groups (EC 2.7.8.-)
